Antivenins
Bothrops neuwiedi, Comparative Toxicogenomics Database, MeSH D000997

Interactions in context:
- Antivenins inhibits the reaction [Crotalid Venoms results in increased cleavage of and results in increased activity of F10 protein] (PMID 32841740)
- Antivenins inhibits the reaction [Crotalid Venoms results in increased cleavage of and results in increased activity of F2 protein] (PMID 32841740)
